MNXR156668: Ala-gln exchange

Reaction: Ala-Gln (MNXM1092537) [side 1] = Ala-Gln (MNXM1092537) [side 2]
Mass and charge balanced. Transport between compartments.
Compounds:
- Ala-Gln (MNXM1092537; biggM:ala_gln)

The same reaction in each source database:
- BiGG EX_ala_gln_e (Ala-gln exchange): Ala-Gln [model boundary] = Ala-Gln [extracellular]
